Pathway figure: Hypertension in chronic kidney disease: What lies behind the scene
Paper: Hypertension in chronic kidney disease: What lies behind the scene. Omar Z. Ameer. Front Pharmacol. 2022;13:949260. PMC9592701, F1

Caption: Schematic representation of factors involved in kidney damage, hypertension and end-stage renal disease (ESRD). Figure shows complications arise upon activation of the renin-angiotensin system (RAS) secondary to kidney damage. Increased RAS activity subsequently activates angiotensin-1 receptor (AT1 receptors) via increasing angiotensin II (Ang II) and decreases glomerular filtration rate (GFR). Angiotensin 1 receptor activation results in a myriad of effects such as vascular remodeling and inflammation, aldosterone release, sodium/H2O retention, disturbs the balance between antioxidant (superoxide dismutase; SOD) and oxidant (nicotine amide dinucleotide phosphate; NADPH) mechanisms, and increase sympathetic nervous system (SNS) activation. A reduction in GFR causes uremia, which is associated with increased asymmetric dimethylarginine (ADMA) and oxidative stress, all of which predispose to endothelial dysfunction and loss of nitric oxide (NO) functional signaling. Impairment of the NO pathway and increased reactive oxygen species (ROS) can subsequently predispose to the aggravation of SNS activation, vascular remodeling, and inflammation, further elevating systemic hypertension. Endothelin via endothelin-1 receptors (ET-1), on the other hand, can directly contribute to vasoconstriction and vascular inflammation and hypertrophy. In addition, CKD can also trigger vascular calcification, which is a hallmark of cardiovascular (CV) complications associated with the disease state. Together, these factors can consequently trigger/enhance the development of CKD complications and progression to ESRD. LVH, left ventricular hypertrophy; O2•-, superoxide free radical; VSMC; vascular smooth muscle cell. Figure adapted and modified from: (; ; ; ; ).
